2-(4-morpholinyl)-8-phenyl-4H-1-benzopyran-4-one
Cricetinae, Comparative Toxicogenomics Database, MeSH C085911

Interactions in context:
- 2-(4-morpholinyl)-8-phenyl-4H-1-benzopyran-4-one inhibits the reaction [Histamine results in increased phosphorylation of AKT1 protein] (PMID 11959800)
- 2-(4-morpholinyl)-8-phenyl-4H-1-benzopyran-4-one inhibits the reaction [EGF protein results in increased phosphorylation of RPS6KB1 protein] (PMID 11959800)
- 2-(4-morpholinyl)-8-phenyl-4H-1-benzopyran-4-one inhibits the reaction [Histamine results in increased phosphorylation of RPS6KB1 protein] (PMID 11959800)
